Candidate Homo sapiens genes, from OCR of the figure and alias matching: VEGFD, VEGFB, PGF, VEGFA, VEGFC, KDR, DLL4, NOTCH2, NOTCH4, NOTCH1, NOTCH3

Caption: Current model of VEGF-Notch signaling pathway.
Paper: Angiogenic Potential in Biological Hydrogels. Maria Vittoria Giraudo, et al. Biomedicines. 2020 Oct;8(10):436. PMC7589931, F1
Pathway figure: Current model of VEGF-Notch signaling pathway
